conserved hypothetical protein (PA0013); also called yhhQ

Organism: Pseudomonas aeruginosa PAO1
Location: Cytoplasmic Membrane